MNXR151323: RXN-7405.c

Reaction: acetyl-CoA (MNXM1104266) + 4 malonyl-CoA (MNXM1106093) + 5 H(+) (MNXM1) + NADPH (MNXM738702) = 4 CO2 (MNXM13) + 6-hydroxymellein (MNXM3879) + NADP(+) (MNXM5) + 5 CoA (MNXM727276) + H2O (WATER)
Mass and charge balanced.
Compounds:
- acetyl-CoA (MNXM1104266; chebi:57288), C23H34N7O17P3S, charge -4, SMILES CC(=O)SCCNC(=O)CCNC(=O)[C@H](O)C(C)(C)COP(=O)([O-])OP(=O)([O-])OC[C@H]1O[C@@H](N2C=NC3=C2N=CN=C3N)[C@H](O)[C@@H]1OP(=O)([O-])[O-]
- malonyl-CoA (MNXM1106093; chebi:57384), C24H33N7O19P3S, charge -5, SMILES CC(C)(COP(=O)([O-])OP(=O)([O-])OC[C@H]1O[C@@H](N2C=NC3=C2N=CN=C3N)[C@H](O)[C@@H]1OP(=O)([O-])[O-])[C@@H](O)C(=O)NCCC(=O)NCCSC(=O)CC(=O)[O-]
- H(+) (MNXM1; mnx:PROTON), H, charge 1, SMILES [H+]
- NADPH (MNXM738702; chebi:57783), C21H26N7O17P3, charge -4, SMILES NC(=O)C1=CN([C@@H]2O[C@H](COP(=O)([O-])OP(=O)([O-])OC[C@H]3O[C@@H](N4C=NC5=C4N=CN=C5N)[C@H](OP(=O)([O-])[O-])[C@@H]3O)[C@@H](O)[C@H]2O)C=CC1
- CO2 (MNXM13; chebi:16526), CO2, charge 0, SMILES O=C=O
- 6-hydroxymellein (MNXM3879; chebi:16368), C10H10O4, charge 0, SMILES C[C@@H]1CC2=CC(O)=CC(O)=C2C(=O)O1
- NADP(+) (MNXM5; chebi:58349), C21H25N7O17P3, charge -3, SMILES NC(=O)C1=CC=C[N+]([C@@H]2O[C@H](COP(=O)([O-])OP(=O)([O-])OC[C@H]3O[C@@H](N4C=NC5=C4N=CN=C5N)[C@H](OP(=O)([O-])[O-])[C@@H]3O)[C@@H](O)[C@H]2O)=C1
- CoA (MNXM727276; chebi:57287), C21H32N7O16P3S, charge -4, SMILES CC(C)(COP(=O)([O-])OP(=O)([O-])OC[C@H]1O[C@@H](N2C=NC3=C2N=CN=C3N)[C@H](O)[C@@H]1OP(=O)([O-])[O-])[C@@H](O)C(=O)NCCC(=O)NCCS
- H2O (WATER; mnx:WATER), H2O, charge 0, SMILES [H]O[H]
EC numbers: 2.3.1

The same reaction in each source database:
- MetaCyc RXN-7405: acetyl-CoA + 4 malonyl-CoA + NADPH + 5 H+ => 6-hydroxymellein + 5 coenzyme A + 4 CO2 + NADP+ + H2O
- ModelSEED rxn24287 (RXN-7405.c): NADPH + Acetyl-CoA + 5 H+ + 4 Malonyl-CoA = H2O + NADP + 5 CoA + 4 CO2 + 6-Hydroxymellein
